# Dolichol kinase (gene DOLK, UniProt Q58CR4, BMDBP00393)

Organism: Bos taurus
Type: enzyme
EC: 2.7.1.108
General function: Lipid transport and metabolism
Specific function: Involved in the synthesis of the sugar donor Dol-P-Man which is required in the synthesis of N-linked and O-linked oligosaccharides and for that of GPI anchors.

## Associated metabolites
CDP; Dolichol-20